T-tubule organization enabled by cavin4a,b Drer
GO-CAM causal activity model. Organism: Danio rerio.
Gene products: cavin4a, cavin4b

Steps, upstream to downstream:
1. activity of cavin4a [mutant phenotype: PMID 34633413]
   is causally upstream of or within step 3 (T-tubule organization) [genetic interaction, mutant phenotype: PMID 34633413]

2. activity of cavin4b [mutant phenotype: PMID 34633413]
   is causally upstream of or within step 3 (T-tubule organization) [genetic interaction, mutant phenotype: PMID 34633413]

3. T-tubule organization
   occurs in: skeletal muscle cell [PMID 34633413]